MNXR132976: protein-glutamine gamma-glutamyltransferase

Reaction: Benzyloxycarbonyl-Gln-Ser + N,N-dimethyl-1,4-phenylenediamine = NH4(+) + Protein N5-alkylglutamine
Not balanced or not checked.
Compounds:
- Benzyloxycarbonyl-Gln-Ser (MNXM167194; sabiorkM:20820)
- N,N-dimethyl-1,4-phenylenediamine (MNXM3664; chebi:15783), C8H12N2, charge 0, SMILES CN(C)C1=CC=C(N)C=C1
- NH4(+) (MNXM729302; chebi:28938), H4N, charge 1, SMILES [H][N+]([H])([H])[H]
- Protein N5-alkylglutamine (MNXM732494; sabiorkM:6755), C6H8N3O3*3, charge 0, SMILES [*]NC(=O)CCC(NC([*])=O)C(=O)N[*]
EC numbers: 2.3.2.13 (protein-glutamine gamma-glutamyltransferase)

The same reaction in each source database:
- SABIO-RK 6831: N,N-Dimethyl-1,4-phenylenediamine + Benzyloxycarbonyl-Gln-Ser = NH3 + Protein N5-alkylglutamine
